Organism: Homo sapiens
Source: UniProt tissue, tissue

Members (3):
- ANKFY1, PPP4R3B, TRAK1

Category: Specific brain regions examined